Pathway figure: AKT/mTOR signaling and crosstalk with glycolysis and mitochondrial oxidative phosphorylation
Paper: Homeostasis and the Importance for a Balance Between AKT/mTOR Activity and Intracellular Signaling. DA Altomare, et al. Curr Med Chem. 2012 Aug;19(22):3748-3762. PMC3414727, Fig. (2)
Candidate Homo sapiens genes, from OCR of the figure and alias matching: TSC2, TSC1, HIF1A

Caption: AKT/mTOR signaling and crosstalk with glycolysis and mitochondrial oxidative phosphorylation. Glucose is transported into the cells using GLUT transporters. Glycolysis uses glucose to make pyruvate, which can be converted to lactate, or used to generate ATP through oxidative phosphorylation. Oxidative phosphorylation occurs in the mitochondria. The process converts pyruvate to acetyl coenzyme A (acetyl-CoA), and uses the tricarboxylic-acid (TCA) cycle to produce free electrons (e-) that are carried by NADH to the electron-transport chain, resulting in a movement of protons (H+) out of the mitochondrial matrix to establish a electrochemical potential that cumulates in the activation of ATP synthase to synthesize ATP. AKT/mTOR signaling interacts with these metabolic processes through the regulation of GLUT transport. Moreover, hypoxia-inducible factor 1 alpha (HIF1α) is a downstream effector of mTORC1 that is important in upregulating the expression of hexokinase 2 and pyruvate kinase M2, two key rate-limiting enzymes in the glycolytic pathway. Another mechanism downstream of mTORC2 is mediated by cMYC, which activates heterogeneous nuclear ribonucleoproteins (hnRNPs) in the transcription of pyruvate kinase M2.
